ubiquitin carboxyl-terminal hydrolase 35/38
KEGG ortholog K11854
Symbol: USP35_38
EC: 3.4.19.12

Functional classification:
  KEGG Orthology (KO) > Brite Hierarchies > Protein families: metabolism > Peptidases and inhibitors
  KEGG Orthology (KO) > Brite Hierarchies > Protein families: genetic information processing > Ubiquitin system
  Enzymes > 3. Hydrolases > 3.4  Acting on peptide bonds (peptidases) > 3.4.19  Omega peptidases > 3.4.19.12  ubiquitinyl hydrolase 1
  Peptidases and inhibitors > Cysteine peptidases > Family C19: ubiquitin-specific protease family
  Ubiquitin system > Deubiquitinating enzyme (DUB) > Ubiquitin-specific proteases (UBPs) > UBP/USP

Genes in model organisms:
  Homo sapiens (human): USP35, USP38
  Mus musculus (house mouse): Usp35, Usp38
  Drosophila melanogaster (fruit fly): DUBAI
  Rattus norvegicus (rat): Usp38, Usp35
  Danio rerio (zebrafish): usp38

Cross-references:
  GO: 0004843

References:
  Iphofer A et al. Profiling ubiquitin linkage specificities of deubiquitinating enzymes with branched ubiquitin isopeptide probes. Chembiochem 13:1416-20 (2012) PMID:22689415
